NSP1, Nsp1p (Saccharomyces cerevisiae S288c)
============================================

Lipid-related gene in the LIPID MAPS Proteome Database (LMP006923). Gene ID 853409. UniProt P14907.

Synonyms: -
Function: Functions as a component of the nuclear pore complex (NPC). NPC components, collectively referred to as nucleoporins (NUPs), can play the role of both NPC structural components and of docking or interaction partners for transiently associated nuclear transport factors. Active directional transport is assured by both, a Phe-Gly (FG) repeat affinity gradient for these transport factors across the NPC and a transport cofactor concentration gradient across the nuclear envelope (GSP1 and GSP2 GTPases associated predominantly with GTP in the nucleus, with GDP in the cytoplasm). NSP1 plays an important role in several nuclear transport pathways including poly(A)+ RNA, tRNA, pre-ribosome, signal recognition particle (SRP), and protein transport. {ECO:0000269 PubMed:10889207, ECO:0000269 PubMed:10952996, ECO:0000269 PubMed:11352936, ECO:0000269 PubMed:11387327, ECO:0000269 PubMed:11689687, ECO:0000269 PubMed:11739405, ECO:0000269 PubMed:12604785, ECO:0000269 PubMed:15039779, ECO:0000269 PubMed:9017593, ECO:0000269 PubMed:9461539, ECO:0000269 PubMed:9774653, ECO:0000269 PubMed:9843582, ECO:0000269 PubMed:9891088}.
Similarity: Belongs to the nucleoporin NSP1/NUP62 family
Similarity: Belongs to the nucleoporin NSP1/NUP62 family. {ECO:0000305}.
Subcellular Location: Nucleus, nuclear pore complex. Nucleus membrane; Peripheral membrane protein; Cytoplasmic side. Nucleus membrane; Peripheral membrane protein; Nucleoplasmic side. Note=Symmetric distribution.
Subunit: The nuclear pore complex (NPC) constitutes the exclusive means of nucleocytoplasmic transport. NPCs allow the passive diffusion of ions and small molecules and the active, nuclear transport receptor-mediated bidirectional transport of macromolecules such as proteins, RNAs, ribonucleoparticles (RNPs), and ribosomal subunits across the nuclear envelope. The 55-60 MDa NPC is composed of at least 31 different subunits: ASM4, CDC31, GLE1, GLE2, NDC1, NIC96, NSP1, NUP1, NUP2, NUP100, NUP116, NUP120, NUP133, NUP145, NUP157, NUP159, NUP170, NUP188, NUP192, NUP42, NUP49, NUP53, NUP57, NUP60, NUP82, NUP84, NUP85, POM152, POM34, SEH1 and SEC1. Due to its 8-fold rotational symmetry, all subunits are present with 8 copies or multiples thereof. NSP1 interacts alternatively with NUP82 or NUP57 through its C-terminal coiled coil in two distinct NPC subcomplexes, the NUP82 subcomplex (NUP82, NSP1, NUP159) and the NUP57 subcomplex (NIC96, NSP1, NUP49, NUP57). The NUP82 subcomplex is the base for interactions with NUP116 and GLE2 and with NUP42 and GLE1. Interacts through its FG repeats with karyopherins, such as KAP95, KAP123, PSE1, LOS1, NTF2, the heterodimeric mRNA transport factor MEX67/MTR2, and GSP1. {ECO:0000269 PubMed:10889207, ECO:0000269 PubMed:10952996, ECO:0000269 PubMed:11689687, ECO:0000269 PubMed:12372823, ECO:0000269 PubMed:9461539, ECO:0000269 PubMed:9774653, ECO:0000269 PubMed:9843582, ECO:0000269 PubMed:9891088}.
KEGG pathways: RNA transport
GO function: nucleocytoplasmic transporter activity (IPI); phospholipid binding (IDA); structural constituent of nuclear pore (IDA)
GO process: cell cycle (IEA); ncRNA export from nucleus (IMP); NLS-bearing protein import into nucleus (IGI); poly(A)+ mRNA export from nucleus (IGI); protein import into nucleus (IMP); ribosomal large subunit export from nucleus (IMP); ribosomal small subunit export from nucleus (IMP); tRNA export from nucleus (IMP)
GO component: nuclear pore (IDA); nuclear pore central transport channel (IDA); nuclear pore nuclear basket (IDA)
Domains: NSP1/NUP62; Nucleoporin_NSP1_C